SynGO synapse annotation of wls
Organism: Drosophila melanogaster
Type: Gene Ontology causal activity model
Rationale: The paper uses pre-embedding immunogold-Silver detection to study the subcellular localization of WLS in the fly neuromuscular junction. Wls is a multi-pass transmembrane glycoprotein essential for Wnt cell signaling. Figure 5F, 5J shows Wls/Evi at the presynaptic membrane (presynaptic compartment labelled in pink). Fig. 5G shows Wls/Evi at large presynaptic multi-membrane structures.. Experimental description: 'Fly Strains: Flies were reared in standard Drosophila media at 25°C unless otherwise stated. (See Suppl. Materials for fly strains.) RNAi crosses and controls were performed at 29°C. The wgts flies were tested at the restrictive temperature (25°C).'

Annotated activities:
1. activity of wls [electron microscopy, immunodetection assay: PMID 19837038]
   occurs in: presynaptic membrane (part of neuromuscular junction) [PMID 19837038]

Gene products: wls